Inflammatory linear verrucous epidermal nevus
Organism: Homo sapiens
Source: DisGeNet, disease

Members (3):
- HRAS, KRAS, NRAS